Reaction: beta-Paxitriol <=> Paxilline
KEGG reaction R10410

[Equation]
beta-Paxitriol <=> Paxilline

[Compounds]
* Paxilline (C13782, C27H33NO4)
* beta-Paxitriol (C20593, C27H35NO4)

[Substrate-product pairs]
* Paxilline / beta-Paxitriol (RC00206)

[Pathways]
* Indole diterpene alkaloid biosynthesis (map00403)
* Biosynthesis of secondary metabolites (map01110)
